Arf6 trafficking events
Source: NCI Pathway Interaction Database, through Pathway Commons. Organism: Homo sapiens.
These relations were computed from reaction records, so a cited paper may support only one of the underlying steps.

Binary relations derived from the pathway's reactions:
Ca ++ affects CDH1; CTNNA1, CTNND1 [PMID 11809840, 14610057]; CTNNB1 [PMID 11809840, 14610057, 24658506]; PIP5K1C [PMID 7629060, 12925709, 14681219, 17261850, 17538019].
GTP affects ACAP1, CLTC [PMID 17664335]; ASAP2, BIN1 [PMID 15231847]; CDH1, CTNNB1 [PMID 9694656, 10402472, 10473551, 10629228, 11136230, 11532961 and 11 more]; CPE [PMID 12960436]; CTNNA1 [PMID 9694656, 10473551, 10629228, 11136230, 11532961, 12427869 and 7 more]; CTNND1 [PMID 9694656, 10473551, 10629228, 11136230, 11532961, 12427869 and 3 more]; EXOC1, EXOC2, EXOC3, EXOC4, EXOC5, EXOC6, EXOC8 [PMID 14662749]; EXOC7 [PMID 14662749, 18216334]; ITGA1, ITGA10, ITGA11, ITGA2, ITGA3, ITGA5, ITGA6, ITGA7, ITGA8, ITGA9, ITGAV, ITGB1 [PMID 16461286]; ITGA4 [PMID 7511642, 7687523, 8912000, 9233649, 9655832, 10508262 and 1 more]; KLC1, SPAG9 [PMID 19211056]; NME1 [PMID 12447393]; PIP5K1C [PMID 7629060, 12847086, 12925709, 14681219, 17261850, 17538019]; PLD1 [PMID 7812007, 7929302, 8692878, 10037681, 10589680, 10747870 and 7 more]; PLD2 [PMID 7513150, 7929302, 8530346, 9694811, 10037681, 10589680 and 10 more]; SLC2A4 [PMID 9267469, 9819385, 10394363, 10869347, 11001060, 11102509 and 3 more]; TSHR [PMID 15775968]; VAMP3 [PMID 12810696].
GDP affects CLTC [PMID 17719203].
1,2-dihexadecanoyl-sn-glycerol-3-phosphate affects PIP5K1C [PMID 12847086].
ARF6 changes the state of ACAP1, SLC2A4 [PMID 17664335]; ASAP2, BIN1 [PMID 15231847]; CLTC [PMID 1847920, 11516654, 11877457, 11877461, 12213833, 12447393 and 20 more]; CPE [PMID 12960436]; EXOC1, EXOC2, EXOC3, EXOC4, EXOC5, EXOC6, EXOC7, EXOC8 [PMID 14662749]; ITGA1, ITGA10, ITGA11, ITGA2, ITGA3, ITGA4, ITGA5, ITGA6, ITGA7, ITGA8, ITGA9, ITGAV, ITGB1 [PMID 16461286]; KLC1, SPAG9 [PMID 19211056]; NME1 [PMID 12447393]; PIP5K1C [PMID 12847086, 12925709]; PLD1, PLD2 [PMID 10589680, 12379803, 12388770, 12509462, 15980073, 16030257 and 2 more]; TSHR [PMID 15775968]; VAMP3 [PMID 12810696].
DNM2 changes the state of CDH1, CTNNA1, CTNNB1 [PMID 11532961, 12447393, 15601859, 18331728]; CTNND1 [PMID 11532961, 12447393].
NME1 changes the state of DNM2 [PMID 12447393].
PIP5K1A changes the state of INS [PMID 8632828, 10556088, 14585928].
PIP5K1C changes the state of ARF6 [PMID 8632828, 9417041, 10556088, 11342560, 11481345, 12925709 and 5 more]; CDC42 [PMID 1429634, 1439791, 1956381, 8632828, 8798610, 8969170 and 71 more]; CLTC [PMID 1847920, 9211928, 9367159, 9660759, 10559856, 11604140 and 42 more]; DVL1, DVL3, FZD5, IQSEC1, ITGAV, ITGB3, LRP6, VCL, WNT3A [PMID 8632828, 10556088, 12925709, 18772438, 19561074, 20559679 and 1 more]; DVL2 [PMID 8632828, 9211928, 9367159, 9660759, 10556088, 11604140 and 24 more]; HRAS [PMID 1549362, 2116237, 2121370, 2833817, 7637787, 7935405 and 33 more]; INS [PMID 8632828, 10556088, 12925709, 14585928, 18772438, 19561074 and 2 more]; PLD2 [PMID 7513150, 8530346, 8632828, 9694811, 10556088, 12925709 and 5 more]; PSD [PMID 8632828, 10556088, 12925709, 18490450, 18772438, 19561074 and 2 more]; RRAS [PMID 8530488, 8632828, 9235929, 10556088, 10777492, 11812785 and 6 more]; SDC1, SDC2, SDCBP [PMID 8632828, 10556088, 12925709, 16139226, 18772438, 19561074 and 2 more]; TLN1 [PMID 8632828, 10556088, 12925709, 17965016, 18772438, 19561074 and 2 more]; WASL [PMID 8625410, 8632828, 8643625, 9211928, 9883880, 10219243 and 25 more].
PLD1 changes the state of ACAP1 [PMID 16280360]; AKT1S1, DEPTOR, MAPKAP1, MLST8, MTOR, PRR5, RICTOR, RPTOR [PMID 11729323, 12388770, 12890486, 16280360, 17353194, 19114562]; ARF6 [PMID 11062263, 12388770, 12890486, 16280360, 17077126, 17353194 and 3 more]; ASAP1 [PMID 9819391, 12388770, 12890486, 16280360, 17353194, 19114562]; PIP5K1A [PMID 7629060, 10589680, 10679324, 12388770, 12890486, 14565977 and 4 more]; PIP5K1C [PMID 12388770, 12847086, 12890486, 16280360, 17353194, 19114562].
PLD2 changes the state of ACAP1 [PMID 16280360]; AKT1S1, DEPTOR, MAPKAP1, MLST8, MTOR, PRR5, RICTOR, RPTOR [PMID 1384468, 11729323, 12388770, 12890486, 16280360, 17353194 and 1 more]; ARF6 [PMID 1384468, 11062263, 12388770, 12890486, 16280360, 17077126 and 4 more]; ASAP1 [PMID 1384468, 9819391, 12388770, 12890486, 16280360, 17353194 and 1 more]; PIP5K1A [PMID 1384468, 7629060, 10589680, 10679324, 12388770, 12890486 and 5 more]; PIP5K1C [PMID 1384468, 12388770, 12847086, 12890486, 16280360, 17353194 and 1 more].
RALA changes the state of PLD1, PLD2 [PMID 15980073].
SCAMP2 changes the state of PLD1, PLD2 [PMID 16030257].
ARF6 controls transport of ACAP1 [PMID 17664335]; ASAP2, BIN1 [PMID 15231847]; CLTC [PMID 1847920, 11516654, 11877457, 11877461, 12213833, 12447393 and 20 more]; CPE [PMID 12960436]; ITGA1, ITGA10, ITGA11, ITGA2, ITGA3, ITGA4, ITGA5, ITGA6, ITGA7, ITGA8, ITGA9, ITGAV, ITGB1 [PMID 16461286]; NME1 [PMID 12447393]; PIP5K1C [PMID 12847086]; TSHR [PMID 15775968]; VAMP3 [PMID 12810696].
DNM2 controls transport of CDH1, CTNNB1 [PMID 11532961, 12447393, 15601859, 18331728].
PIP5K1C catalyses a step that precedes the step catalysed by HRAS [PMID 1652056, 7982920, 8052307, 8632828, 9029085, 9307042 and 30 more].
Lecithin is consumed under control of PLD1 [PMID 1637333, 2123453, 7876145, 9797479, 9837959, 12388770 and 7 more]; PLD2 [PMID 1384468, 1637333, 2123453, 7876145, 9797479, 9837959 and 8 more].
Phosphatidylcholine is consumed under control of PLD1, PLD2 [PMID 1637333, 2123453, 7876145, 9797479, 9837959, 12388770 and 7 more].
Lecithin is used to produce 1,2-dihexadecanoyl-sn-glycerol-3-phosphate, choline [PMID 1384468, 1637333, 2123453, 7876145, 9797479, 9837959 and 8 more].
Phosphatidylcholine is used to produce 1,2-dihexadecanoyl-sn-glycerol-3-phosphate, choline [PMID 1637333, 2123453, 7876145, 9797479, 9837959, 12388770 and 7 more].
PLD1 controls production of choline [PMID 1637333, 2123453, 7876145, 8530346, 9140189, 9582313 and 17 more]; 1,2-dihexadecanoyl-sn-glycerol-3-phosphate [PMID 1637333, 2123453, 7876145, 9797479, 9837959, 12388770 and 7 more].
PLD2 controls production of choline [PMID 1384468, 1637333, 2123453, 7876145, 8530346, 9140189 and 17 more]; 1,2-dihexadecanoyl-sn-glycerol-3-phosphate [PMID 1384468, 1637333, 2123453, 7876145, 9797479, 9837959 and 8 more].
Found in complexes with one another: ITGA1, ITGB1 [PMID 8387021, 12297042, 14681455, 15592458, 19693543].
Found in complexes with one another: ITGA10, ITGB1 [PMID 9685391, 12297042, 14681455, 19693543].
Found in complexes with one another: ITGA11, ITGB1 [PMID 10464311, 12297042, 14681455, 19693543].
Found in complexes with one another: ITGA2, ITGB1 [PMID 3546305, 8387021, 9281592, 10397731, 12297042, 14681455 and 1 more].
Found in complexes with one another: ITGA3, ITGB1 [PMID 3546305, 9360995, 10811835, 11358957, 12297042, 14681455 and 2 more].
Found in complexes with one another: ITGA4, ITGB1 [PMID 3546305, 8757325, 10229664, 10623819, 11980922, 12070135 and 5 more].
Found in complexes with one another: ITGA5, ITGB1 [PMID 3546305, 9914169, 10684262, 12297042, 12682293, 12902636 and 3 more].
Found in complexes with one another: ITGA6, ITGB1 [PMID 2649503, 11884516, 12297042, 12826661, 14681455, 19693543].
Found in complexes with one another: ITGA7, ITGB1 [PMID 10459022, 11884516, 12297042, 12941630, 14681455, 19693543].
Found in complexes with one another: ITGA8, ITGB1 [PMID 7559467, 12297042, 14681455, 19693543].
Found in complexes with one another: ITGA9, ITGB1 [PMID 8798654, 9565552, 10209034, 10944520, 11882657, 12297042 and 5 more].
Found in complexes with one another: ITGAV, ITGB1 [PMID 2138612, 7532190, 12297042, 14681455, 19693543].
Found in complexes with one another: EXOC1, EXOC2, EXOC3, EXOC4, EXOC5, EXOC6, EXOC7, EXOC8 [PMID 11493706, 14681455, 22420621, 25964651, 26240175].
Found in complexes with one another: CDH1, CTNNA1, CTNNB1, CTNND1 [PMID 11113628, 14718571, 14993280, 16038619, 16184169, 25466890 and 1 more].
Found in complexes with one another: ACAP1, CLTC, SLC2A4 [PMID 17664335].
Found in complexes with one another: ARF6, MAPK8IP3.
Found in complexes with one another: ARF6, SPAG9.
Found in complexes with one another: KLC1, SPAG9.
Found in complexes with one another: ASAP2, BIN1.

Genes (73): ACAP1, AKT1S1, ARF6, ASAP1, ASAP2, BIN1, CDC42, CDH1, CLTC, CPE, CTNNA1, CTNNB1, CTNND1, DEPTOR, DNM2, DVL1, DVL2, DVL3, EXOC1, EXOC2, EXOC3, EXOC4, EXOC5, EXOC6, EXOC7, EXOC8, FZD5, HRAS, INS, IQSEC1, ITGA1, ITGA10, ITGA11, ITGA2, ITGA3, ITGA4, ITGA5, ITGA6, ITGA7, ITGA8, ITGA9, ITGAV, ITGB1, ITGB3, KLC1, LRP6, MAPK8IP3, MAPKAP1, MLST8, MTOR, NME1, PIP5K1A, PIP5K1C, PLD1, PLD2, PRR5, PSD, RALA, RICTOR, RPTOR, RRAS, SCAMP2, SDC1, SDC2, SDCBP, SLC2A4, SPAG9, TLN1, TSHR, VAMP3, VCL, WASL, WNT3A
Small molecules (7): 1,2-dihexadecanoyl-sn-glycerol-3-phosphate; Ca ++; GDP; GTP; Lecithin; Phosphatidylcholine; choline